Relations of Homo sapiens AANAT in PathBank, through Pathway Commons
The pairs below are inferred automatically from reactions and complexes. Any citations are for those, not for the pair itself.

AANAT catalyses a step that follows the step catalysed by ACLY [PMID 1371749, 2295639, 8661026, 10722724, 13084583, 22102020 and 6 more]; HTR4; HTR6; HTR7; MLYCD [PMID 8661026, 10455107, 10722724, 13084583].
AANAT catalyses a step that precedes the step catalysed by ACLY [PMID 1371749, 2295639, 8661026, 10722724, 13084583, 22102020 and 6 more]; ACSL1 [PMID 1531127, 8661026, 10548543, 10722724, 13084583, 15292367 and 2 more]; ALDH6A1 [PMID 1527093, 10722724, 10947204, 13084583]; CPT2 [PMID 44, 1528846, 3955080, 7551818, 7977144, 8214594 and 32 more]; HIBCH.